MIR4741 (Homo sapiens): relations recorded in Comparative Toxicogenomics Database

MIR4741 is affected by chromium(6+) [PMID 35101437].